# Muscle hypertrophy
KEGG disease H02452
Category: Musculoskeletal disease

Muscle hypertrophy (MSLHP) is defined as an increase in muscle mass, as a result of an increase in the size of pre-existing muscle fibers. A myostatin mutation in a child with muscle hypertrophy has been identified. Myostatin, a member of the TGF-beta superfamily, is a potent negative regulator of skeletal muscle growth. Myostatin inactivation can induce muscle hypertrophy.

Genes:
* MSTN (myostatin)

Pathways:
* Cytokine-cytokine receptor interaction (hsa04060)

Networks:
* TGFB signaling (nt06507)

Classification:
* Human diseases in ICD-11 classification > 15 Diseases of the musculoskeletal system or connective tissue > Soft tissue disorders > Disorders of muscles > FB32  Certain specified disorders of muscle
* Pathway-based classification of diseases > Signal transduction > nt06507  TGFB signaling

Cross-references:
* ICD-11: FB32.Y
* MeSH: C536106
* OMIM: 614160

References:
* Catipovic B. Myostatin mutation associated with gross muscle hypertrophy in a child. N Engl J Med 351:1030-1; author reply 1030-1 (2004) doi:10.1056/NEJM200409023511018
* Rodriguez J et al. Myostatin and the skeletal muscle atrophy and hypertrophy signaling pathways. Cell Mol Life Sci 71:4361-71 (2014) doi:10.1007/s00018-014-1689-x
* Glass DJ. Skeletal muscle hypertrophy and atrophy signaling pathways. Int J Biochem Cell Biol 37:1974-84 (2005) doi:10.1016/j.biocel.2005.04.018
